MNXR130963: 3(or 17)beta-hydroxysteroid dehydrogenase

Reaction: NADH (MNXM10) + isatin (MNXM11905) + H(+) (MNXM1) = 2,3-dihydroxyindole (MNXM1367395) + NAD(+) (MNXM8)
Mass and charge balanced.
EC numbers: 1.1.1; 1.1.1.51 (3(or 17)beta-hydroxysteroid dehydrogenase)

The same reaction in each source database:
- SABIO-RK 11970: NADH + H+ + Isatin = NAD+ + 2,3-Dihydroxyindole
